Pathway: protein lipoylation via endogenous pathway
Organism: Micrococcus luteus (strain ATCC 4698 / DSM 20030 / JCM 1464 / CCM 169 / CCUG 5858 / IAM 1056 / NBRC 3333 / NCIMB 9278 / NCTC 2665 / VKM Ac-2230) (Micrococcus lysodeikticus)

Class: Protein modification

Sub-pathway: protein N(6)-(lipoyl)lysine from octanoyl-[acyl-carrier-protein]
Step 2 of 2: Lipoyl synthase, gene lipA (Mlut_13370), UniProt C5CCN0, EC 2.8.1.8
  [[Fe-S] cluster scaffold protein carrying a second [4Fe-4S](2+) cluster] + N(6)-octanoyl-L-lysyl-[protein] + 2 oxidized [2Fe-2S]-[ferredoxin] + 2 S-adenosyl-L-methionine + 4 H(+) = [[Fe-S] cluster scaffold protein] + N(6)-[(R)-dihydrolipoyl]-L-lysyl-[protein] + 4 Fe(3+) + 2 hydrogen sulfide + 2 5'-deoxyadenosine + 2 L-methionine + 2 reduced [2Fe-2S]-[ferredoxin] [RHEA:16585]
  Cofactors: [4Fe-4S] cluster
  Location: Cytoplasm
  Function: Catalyzes the radical-mediated insertion of two sulfur atoms into the C-6 and C-8 positions of the octanoyl moiety bound to the lipoyl domains of lipoate-dependent enzymes, thereby converting the octanoylated domains into lipoylated derivatives.
  Evidence for the pathway: by sequence model
